A biosynthetic gene cluster
Organism: Streptomyces sp. (NCBI taxon 1931)
Biosynthetic class: PKS
Locus: KY964612.1, positions 50-19375
Annotation: completeness unknown, quality questionable.

Genes, in cluster order
- abxN (AUI41020.1; 351 aa, - strand): methyltransferase protein. predicted role: biosynthetic, additional
- abxR1 (AUI41021.1; 247 aa, - strand): transcriptional regulator TetR family. predicted role: regulatory
- abxA (AUI41022.1; 504 aa, + strand): MFS transporter. predicted role: transport
- abxO (AUI41023.1; 235 aa, + strand): WhiE ORF I SchA/CurD like domain protein
- abxR (AUI41024.1; 133 aa, + strand): polyketide WhiE II. predicted role: biosynthetic, additional; domains MannoseP_isomer
- abxP (AUI41025.1; 408 aa, + strand): putative polyketide beta-ketoacyl synthase alpha. predicted role: biosynthetic; domain order PKS_KS(Iterative-KS)
- abxK (AUI41026.1; 415 aa, + strand): keto-acyl synthase beta. predicted role: biosynthetic; domain order PKS_KS(Modular-KS)
- abxS (AUI41027.1; 79 aa, + strand): putative acyl carrier protein. predicted role: biosynthetic, additional; domain order PP-binding
- abxC (AUI41028.1; 163 aa, + strand): polyketide cyclase. predicted role: biosynthetic, additional; domain order Polyketide_cyc2
- abxD (AUI41029.1; 113 aa, + strand): cyclase. predicted role: biosynthetic, additional
- abxH (AUI41030.1; 425 aa, + strand): halogenase. predicted role: biosynthetic, additional; domains DAO, Trp_halogenase
- abxB (AUI41031.1; 443 aa, + strand): potassium transporter. predicted role: transport
- abxE (AUI41032.1; 256 aa, + strand): 3-oxoacyl-(acyl-carrier protein) reductase. predicted role: biosynthetic, additional; domain order PKS_KR
- abxM (AUI41033.1; 344 aa, + strand): O-methyltransferase. predicted role: biosynthetic, additional
- abxF (AUI41034.1; 242 aa, - strand): glyoxalase
- abxG (AUI41035.1; 527 aa, - strand): MFS transporter. predicted role: transport
- abxI (AUI41036.1; 190 aa, + strand): TetR family transcriptional regulator. predicted role: regulatory
- abxJ (AUI41037.1; 249 aa, + strand): methyltransferase. predicted role: biosynthetic, additional; domain order oMT
- AbxL (AUI41038.1; 550 aa, + strand): FAD-dependent monooxygenase. predicted role: biosynthetic, additional
- abxQ (AUI41039.1; 244 aa, - strand): methyltransferase. predicted role: biosynthetic, additional

References: PMID 29227089

This cluster makes BE-24566B (MIBiG BGC0001512).

Compounds
- BE-24566B: C27H24O7, 460.1522 Da; SMILES CC1=CC(O)=CC2=C1C1OC(C)(CC3=C1C(O)=C1C(=O)C4=C(C=C(O)C=C4O)C(C)(C)C1=C3)O2; bioactivity: antibacterial; database ids npatlas:NPA01814